Pathway figure: Biosynthetic pathway of MT in plants
Paper: The potential of melatonin and its crosstalk with other hormones in the fight against stress. Lina Xu, et al. Front Plant Sci. 2024;15(NA). PMC11655240, F1

Caption: The biosynthetic pathway of MT in plants. Arrows with a solid line represent MT biosynthetic pathways, while the one with a dotted line represents speculative or potential steps. TDC, tryptophan decarboxylase; TPH, tryptophan hydroxylase; T5H, tryptamine 5-hydroxylase; SNAT, serotonin-N-acetyltransferase; ASMT, N-acetylserotonin methyltransferase; AADC, aromatic amino acid decarboxylase; COMT, caffeic acid O-methyltransferase
